Organism: Francisella tularensis subsp. holarctica (strain LVS)

Member: Elongation factor P, gene efp (FTL_0182), UniProt Q2A5M4
  Location: Cytoplasm
  Function: Involved in peptide bond synthesis. Alleviates ribosome stalling that occurs when 3 or more consecutive Pro residues or the sequence PPG is present in a protein, possibly by augmenting the peptidyl transferase activity of the ribosome. Modification of Lys-34 is required for alleviation.
  Evidence for the pathway: by sequence model

Pathway: polypeptide chain elongation (protein biosynthesis) in Francisella tularensis subsp. holarctica (strain LVS).
